Schematic diagram showing the potential pathways which were more active in non-mucilage BS
Proteomics Analysis Reveals the Underlying Factors of Mucilage Disappearance in Brasenia schreberi and Its Influence on Nutrient Accumulation. Tingyang Ai, et al. Foods. 2024 Feb;13(4). PMC10888037, F8

Schematic diagram showing the potential pathways which were more active in non-mucilage BS. The name in red represents upregulated DEPs in both LN and XN compared to LM. Red symbols denote significant increases (p < 0.05). LM, BS with rich mucilage from Site1; LN, BS without mucilage from Site1; XN, BS without mucilage form Site2

Candidate Homo sapiens genes, from OCR of the figure and alias matching: GPI, FES, CS, SDHA, OGDH, MCM2, RFC2, MCM5, MCM6, RFC5, RFC3, DLD, DLST
